Automatic matches of the figure's words to Homo sapiens gene names (unchecked): MARCKS, RIN2, BRCA2, FANCD2, PSEN1, MTG1

Caption: Metabolic pathway for SA production from acetate as the sole carbon source. Abbreviations: ACS: Acetyl-CoA synthase; 1: citrate synthase; 2: aconitase; 3: isocitrate dehydrogenase; 4: α-ketoglutarate dehydrogenase; 5: succinyl-CoA synthetase; 6: succinate dehydrogenase; 7: fumarase; 8: malate dehydrogenase; 9: isocitrate lyase; 10: malate synthase.
Paper: Development of Hypertolerant Strain of Yarrowia lipolytica Accumulating Succinic Acid Using High Levels of Acetate. Vivek Narisetty, et al. ACS Sustain Chem Eng. 2022 Aug 22;10(33):10858-10869. PMC9400109, F8
Pathway figure: Development of Hypertolerant Strain of Yarrowia lipolytica Accumulating Succinic Acid Using High Levels of Acetate
